MNXR196938: reaction in the MetaNetX namespace

Reaction: (2S)-2-Amino-8-hydroxyoctanoic acid = L-2-aminooctanedioate
Not balanced or not checked.
Compounds:
- (2S)-2-Amino-8-hydroxyoctanoic acid (MNXM148305; chebi:177514), C8H17NO3, charge 0, SMILES N[C@@H](CCCCCCO)C(=O)O
- L-2-aminooctanedioate (MNXM148308; metacycM:CPD-17965), C8H14NO4, charge -1, SMILES [NH3+][C@@H](CCCCCC(=O)[O-])C(=O)[O-]

The same reaction in each source database:
- ModelSEED rxn41089: L-2-amino-8-hydroxyoctanoate = L-2-aminooctanedioate
